CDK15 (Homo sapiens): relations recorded in PhosphoSitePlus

CDK15 controls phosphorylation of PAK4 [PMID 17192257, 18691976, 19369195, 20068231, 20071362, 20097925 and 16 more].